Pathway: glycogen biosynthesis
Organism: Granulibacter bethesdensis (strain ATCC BAA-1260 / CGDNIH1)

Class: Glycan biosynthesis

Member: Glycogen synthase, gene glgA (GbCGDNIH1_2341), UniProt Q0BPL3, EC 2.4.1.21
  [(1->4)-alpha-D-glucosyl](n) + ADP-alpha-D-glucose = [(1->4)-alpha-D-glucosyl](n+1) + ADP + H(+) [RHEA:18189]
  Function: Synthesizes alpha-1,4-glucan chains using ADP-glucose.
  Evidence for the pathway: by sequence model
Member: 1,4-alpha-glucan branching enzyme GlgB, gene glgB (GbCGDNIH1_0750), UniProt Q0BU54, EC 2.4.1.18
  Transfers a segment of a (1->4)-alpha-D-glucan chain to a primary hydroxy group in a similar glucan chain.
  Evidence for the pathway: by sequence model
Member: Glucose-1-phosphate adenylyltransferase, gene glgC (GbCGDNIH1_2340), UniProt Q0BPL4, EC 2.7.7.27
  alpha-D-glucose 1-phosphate + ATP + H(+) = ADP-alpha-D-glucose + diphosphate [RHEA:12120]
  Evidence for the pathway: by sequence model
